Pathway figure: B cell receptor (BCR) signalling pathway
Paper: A systems medicine approach reveals disordered immune system and lipid metabolism in multiple sclerosis patients. M. Pazhouhandeh, et al. Clin Exp Immunol. 2018 Apr;192(1):18-32. PMC5842404, Figure 3
Text mining of the figure suggests these Homo sapiens genes: SYK, LYN, BLNK, BTK, ITGAM, DAO, AFP, SP100, BCL10, ASAP2, BLK

Caption: The B cell receptor (BCR) signalling pathway. Newly diagnosed relapsing–remitting MS patients (NDP)‐ and MS patients receiving disease‐modifying therapy (RP)‐specific proteins and pathways are shown as coloured boxes in the BCR signalling pathway taken from the KEGG database . Pathways associated with B cells were also added into the network. Complement and coagulation cascades, the common pathway between NDP and RP, is coloured blue. [Colour figure can be viewed at wileyonlinelibrary.com]
